EC 2.7.1.5: rhamnulokinase

Class: Transferases (EC 2.-.-.-) > Transferring phosphorus-containing groups (EC 2.7.-.-) > Phosphotransferases with an alcohol group as acceptor (EC 2.7.1.-)
Reaction catalysed:
- L-rhamnulose + ATP = L-rhamnulose 1-phosphate + ADP + H(+)
Rhea reactions: L-rhamnulose + ATP = L-rhamnulose 1-phosphate + ADP + H(+) (RHEA:20117)
Cofactors recorded on its proteins: Mg(2+) (64), Mn(2+) (1)
Pathways recorded on its proteins:
- Carbohydrate degradation; L-rhamnose degradation; glycerone phosphate from L-rhamnose (66)

Swiss-Prot proteins (65 in 65 organisms):
- Bacillus subtilis (strain 168): rhaB (O05262)
- Bacteroides thetaiotaomicron (strain ATCC 29148 / DSM 2079 / JCM 5827 / CCUG 10774 / NCTC 10582 / VPI-5482 / E50): rhaB (Q8A1A3)
- Enterobacter sp. (strain 638): rhaB (A4WG92)
- Enterococcus faecalis (strain ATCC 700802 / V583): rhaB (Q838L3)
- Escherichia coli (strain 55989 / EAEC): rhaB (B7L9G0)
- Escherichia coli (strain ATCC 8739 / DSM 1576 / NBRC 3972 / NCIMB 8545 / WDCM 00012 / Crooks): rhaB (B1IVH4)
- Escherichia coli (strain K12 / DH10B): rhaB (B1XB71)
- Escherichia coli (strain K12 / MC4100 / BW2952): rhaB (C5A072)
- Escherichia coli (strain K12): rhaB (P32171)
- Escherichia coli (strain SE11): rhaB (B6I4P6)
- Escherichia coli (strain SMS-3-5 / SECEC): rhaB (B1LMU4)
- Escherichia coli (strain UTI89 / UPEC): rhaB (Q1R415)
- Escherichia coli O127:H6 (strain E2348/69 / EPEC): rhaB (B7UNM5)
- Escherichia coli O139:H28 (strain E24377A / ETEC): rhaB (A7ZUB5)
- Escherichia coli O157:H7: rhaB (Q8X899)
- Escherichia coli O157:H7 (strain EC4115 / EHEC): rhaB (B5YZ41)
- Escherichia coli O17:K52:H18 (strain UMN026 / ExPEC): rhaB (B7NFK2)
- Escherichia coli O1:K1 / APEC: rhaB (A1AI81)
- Escherichia coli O45:K1 (strain S88 / ExPEC): rhaB (B7MI36)
- Escherichia coli O6:H1 (strain CFT073 / ATCC 700928 / UPEC): rhaB (Q8FBD9)
- Escherichia coli O6:K15:H31 (strain 536 / UPEC): rhaB (Q0TAF9)
- Escherichia coli O7:K1 (strain IAI39 / ExPEC): rhaB (B7NUA2)
- Escherichia coli O8 (strain IAI1): rhaB (B7M6V6)
- Escherichia coli O81 (strain ED1a): rhaB (B7MQZ4)
- Escherichia coli O9:H4 (strain HS): rhaB (A8A707)
- Escherichia fergusonii (strain ATCC 35469 / DSM 13698 / CCUG 18766 / IAM 14443 / JCM 21226 / LMG 7866 / NBRC 102419 / NCTC 12128 / CDC 0568-73): rhaB (B7LVD9)
- Halalkalibacterium halodurans (strain ATCC BAA-125 / DSM 18197 / FERM 7344 / JCM 9153 / C-125) (Bacillus halodurans): rhaB (Q9KCM0)
- Klebsiella pneumoniae subsp. pneumoniae (strain ATCC 700721 / MGH 78578): rhaB (A6TGA8)
- Klebsiella variicola (strain 342) (Klebsiella pneumoniae): rhaB (B5XZ51)
- Lactiplantibacillus plantarum (strain ATCC BAA-793 / NCIMB 8826 / WCFS1) (Lactobacillus plantarum): rhaB (Q88S49)
- Ligilactobacillus salivarius (strain UCC118) (Lactobacillus salivarius): rhaB (Q1WRE4)
- Listeria innocua serovar 6a (strain ATCC BAA-680 / CLIP 11262): rhaB (Q926R0)
- Listeria monocytogenes serotype 4a (strain HCC23): rhaB (B8DCW1)
- Listeria monocytogenes serotype 4b (strain CLIP80459): rhaB (C1L0I2)
- Listeria monocytogenes serotype 4b (strain F2365): rhaB (Q71VR3)
- Listeria monocytogenes serovar 1/2a (strain ATCC BAA-679 / EGD-e): rhaB (Q8Y3I6)
- Mannheimia succiniciproducens (strain KCTC 0769BP / MBEL55E): rhaB (Q65Q24)
- Oceanobacillus iheyensis (strain DSM 14371 / CIP 107618 / JCM 11309 / KCTC 3954 / HTE831): rhaB (Q8ESX1)
- Pectobacterium atrosepticum (strain SCRI 1043 / ATCC BAA-672) (Erwinia carotovora subsp. atroseptica): rhaB (Q6DA23)
- Pectobacterium carotovorum subsp. carotovorum (strain PC1): rhaB (C6DJR3)
- Salmonella agona (strain SL483): rhaB (B5F0M8)
- Salmonella choleraesuis (strain SC-B67): rhaB (Q57HG9)
- Salmonella dublin (strain CT_02021853): rhaB (B5FPP4)
- Salmonella enteritidis PT4 (strain P125109): rhaB (B5QWY3)
- Salmonella gallinarum (strain 287/91 / NCTC 13346): rhaB (B5RFC4)
- Salmonella heidelberg (strain SL476): rhaB (B4TBY2)
- Salmonella newport (strain SL254): rhaB (B4SZZ2)
- Salmonella paratyphi A (strain AKU_12601): rhaB (B5BJG7)
- Salmonella paratyphi A (strain ATCC 9150 / SARB42): rhaB (Q5PKG3)
- Salmonella paratyphi B (strain ATCC BAA-1250 / SPB7): rhaB (A9MZC6)
- Salmonella paratyphi C (strain RKS4594): rhaB (C0Q3L3)
- Salmonella schwarzengrund (strain CVM19633): rhaB (B4TPQ8)
- Salmonella typhi: rhaB (Q8Z2V4)
- Salmonella typhimurium (strain LT2 / SGSC1412 / ATCC 700720): rhaB (P27030)
- Shigella boydii serotype 4 (strain Sb227): rhaB (Q31U85)
- Shigella flexneri: rhaB (Q83IU3)
- Shigella flexneri serotype 5b (strain 8401): rhaB (Q0SZ94)
- Shigella sonnei (strain Ss046): rhaB (Q3YV72)
- Shouchella clausii (strain KSM-K16) (Alkalihalobacillus clausii): rhaAB (Q5WL39)
- Yersinia pestis: rhaB (Q8ZJ02)
- Yersinia pestis (strain Pestoides F): rhaB (A4TRT0)
- Yersinia pestis bv. Antiqua (strain Angola): rhaB (A9QYS1)
- Yersinia pestis bv. Antiqua (strain Antiqua): rhaB (Q1C0V9)
- Yersinia pestis bv. Antiqua (strain Nepal516): rhaB (Q1CEB3)
- Yersinia pseudotuberculosis serotype I (strain IP32953): rhaB (Q66FF3)
